Dioxin degradation in Geobacillus icigianus
Subsystem of Kulyashov2020 - Genome-Scale Metabolic Model for Geobacillus icigianus (BioModels BIOMD0000001091), a genome-scale metabolic model of Geobacillus icigianus. It holds 3 reactions and 4 genes.
The model assigns no subsystems; reactions are grouped by the KEGG pathway of their KEGG reaction, so a group may be only a fragment of its pathway.

1. acetaldehyde:NAD+ oxidoreductase (CoA-acetylating) (ACALD), EC 1.2.1.10
   Acetaldehyde + CoA + NAD <=> Acetyl-CoA + H+ + NADH  (cytosol)
   Genes: KFX35751.1

2. 2-hydroxy-6-oxo-(2'-aminophenyl)-hexa-2,4-dienoate benzoylhydrolase (R05365), EC 3.7.1.-, 3.7.1.13
   2-Hydroxy-6-oxo-(2'-aminophenyl)-hexa-2,4-dienoate + H2O <=> Anthranilate + H+ + Oxopent-4-enoate  (cytosol)
   Genes: EP10_11175

3. R03966 (4OT), EC 5.3.2.-, 5.3.2.6
   2-Hydroxymuconate => 4-Oxalocrotonate  (cytosol)
   Genes: EP10_17765 and KFX31051.1